EC 3.4.23.38: plasmepsin I (BRENDA) (part 1 of 3)
Reaction: hydrolysis of the -Phe33-/-Leu- bond in the alpha-chain of hemoglobin, leading to denaturation of the molecule
Class: Hydrolases > Acting on peptide bonds (peptidases) > Aspartic endopeptidases
Synonyms: AH I, aspartic hemoglobinase I, malaria aspartic hemoglobinase, PFAPG, PfPM1, plasmepsin I, PLm I, PM I, PMI
MetaCyc pathways: hemoglobin degradation

Protein:
- Plasmodium falciparum [Goldberg 1991, Francis 1994, Gluzman 1994, Ersmark 2004, Berry 2000, Dahlgren 2003, Francis 1997, Moon 1998, Noteberg 2003, Siripurkpong 2002, Tyas 1999, Tyas 1998, Moon 1997, Ersmark 2006a, Johansson 2004, Johansson 2005, Ersmark 2006b, Hof 2006, Boss 2006, DellAgli 2006, Bonilla 2007b, Xiao 2007, Moura 2009, Friedman 2009]
- isolate 3D7; Plasmodium falciparum [Mishra 2018]
- PMI (P39898); Plasmodium falciparum [Bonilla 2007a, Liu 2009, Bhaumik 2011, Nerdy 2017, Chaudhary 2016, Thillainayagam 2019, McGillewie 2015]
- PMI (P39898) (isolate 3D7); Plasmodium falciparum [Rasina 2016]

Natural substrates and products:
- plasmepsin I is synthesized and processed to the mature form soon after the parasite invades the red blood cell; Plasmodium falciparum [Francis 1997]
- Hemoglobin + H2O -> ?; Plasmodium falciparum [Chaudhary 2016, Thillainayagam 2019, Rasina 2016, McGillewie 2015]
- Hemoglobin + H2O -> ? (during the infection of erythrocytes by the human malaria parasite Plasmodium falciparum, up to 80% of the host cell hemoglobin is degraded to provide amino acids for parasite nutrition. Plasmepsin I and plasmepsin II are believed to be responsible for initiating the catabolic process); Plasmodium falciparum [Tyas 1998]
- Hemoglobin + H2O -> ? (enzyme is involved in initial steps of Plasmodium hemoglobin degradation); Plasmodium falciparum [Siripurkpong 2002]
- Hemoglobin + H2O -> ? (the enzyme initiates the hemoglobin degradation pathway in Plasmodium); Plasmodium falciparum [Francis 1994]

Substrates and products:
- S1' subsite prefers hydrophobic residues and the S2' subsite shifts its preferences more to polar residues. Serine is a preferred P1' substitution; Plasmodium falciparum [Liu 2009]
- plasmepsin I is 5 to 9times less effective than plasmepsin II at cleaving substrates which mimic the proposed initial cleavage site in the alpha-chain of hemoglobin; Plasmodium falciparum [Tyas 1998]
- 4-[[4'-(dimethylamino)phenyl]azo]-benzoyl-Glu-Arg-Met-Phe + Leu-Ser-Phe-Pro-(gamma-aminobutyryl)-5-[(2'-aminoethyl)-amino]naphthalenesulfonic acid + H2O -> ?; Plasmodium falciparum [Siripurkpong 2002]
- 4-[[4'-(dimethylamino)phenyl]azo]-benzoyl-Glu-Arg-Met-Phe-Leu-Ser-Phe-Pro-(gamma-aminobutyryl)-5-[(2'-aminoethyl)-amino]naphthalenesulfonic acid + H2O -> 4-[[4'-(dimethylamino)phenyl]azo]-benzoyl-Glu-Arg-Met-Phe + Leu-Ser-Phe-Pro-(gamma-aminobutyryl)-5-[(2'-aminoethyl)-amino]naphthalenesulfonic acid; Plasmodium falciparum [Siripurkpong 2002]
- 4-[[4'-(dimethylamino)phenyl]azo]-benzoyl-Glu-Arg-Met-Phe-Leu-Ser-Phe-Pro-(gamma-aminobutyryl)-5-[(2'-aminoethyl)-amino]naphthalenesulfonic acid + H2O -> ?; Plasmodium falciparum [Siripurkpong 2002]
- 4-[[4'-(dimethylamino)phenyl]azo]-benzoyl-Glu-Arg-Nle-Phe-Leu-Ser-Phe-Pro-5-[(2'-aminoethyl)-amino]naphthalenesulfonic acid + H2O -> 4-[[4'-(dimethylamino)phenyl]azo]-benzoyl-Glu-Arg-Nle-Phe + Leu-Ser-Phe-Pro-5-[(2'-aminoethyl)-amino]naphthalenesulfonic acid; Plasmodium falciparum [Ersmark 2004, Noteberg 2003]
- Ala-Leu-Glu-Arg-Thr-Phe-Leu-Ser-Phe-Pro-Thr + H2O -> Ala-Leu-Glu-Arg-Thr-Phe + Leu-Ser-Phe-Pro-Thr; Plasmodium falciparum [Moon 1997]
- EDANS-CO-CH2-CH2-CO-Ala-Leu-Glu-Arg-Met-Phe-Leu-Ser-Phe-Pro-Dap-(DABCYL)-OH + H2O -> ?; Plasmodium falciparum [Xiao 2007, Mishra 2018]
- Hemoglobin + H2O -> ?; Plasmodium falciparum [Mishra 2018]
- hemoglobin alpha-chain + H2O -> ?; Plasmodium falciparum [Francis 1994]
- hemoglobin alpha-chain + H2O -> ? (cleavage of the Phe33-/-Leu34- bond); Plasmodium falciparum [Goldberg 1991]
- hemoglobin alpha-chain + H2O -> ? (cleavage sites: Phe33-/-Leu34, Phe46-/-Asp47, Phe98-/-Lys99); Plasmodium falciparum [Gluzman 1994]
- hemoglobin beta-chain + H2O -> ? (cleavage sites: Leu31-/-Leu32, Phe41-/-Phe43, Ala129-/-Tyr130); Plasmodium falciparum [Gluzman 1994]
- human hemoglobin + H2O -> ?; Plasmodium falciparum [Xiao 2007]
- Leu-Glu-Arg-Ile-Phe-(p-nitro)Phe-Ser-Phe + H2O -> Leu-Glu-Arg-Ile-Phe + (p-nitro)Phe-Ser-Phe; Plasmodium falciparum [Liu 2009]
- Leu-Glu-Arg-Ile-Phe-Phe(NO2)-Ser-Phe + H2O -> Leu-Glu-Arg-Ile-Phe + Phe(NO2)-Ser-Phe; Plasmodium falciparum [Tyas 1999, Tyas 1998, Moon 1997]
- Leu-Glu-Arg-Val-Phe-Phe(NO2)-Ser-Phe + H2O -> Leu-Glu-Arg-Val-Phe + Phe(NO2)-Ser-Phe; Plasmodium falciparum [Tyas 1998, Moon 1997]
- Lys-Glu-Leu-Val-Phe-(p-nitro)Phe-Ala-Leu-Lys + H2O -> Lys-Glu-Leu-Val-Phe + (p-nitro)Phe-Ala-Leu-Lys; Plasmodium falciparum [Liu 2009]
- Lys-Glu-Leu-Val-Phe-Phe(NO2)-Ala-Leu-Lys + H2O -> Lys-Glu-Leu-Val-Phe + Phe(NO2)-Ala-Leu-Lys; Plasmodium falciparum [Tyas 1999]
- Lys-Glu-Phe-Asn-Phe-Phe(NO2)-Ala-Leu-Lys + H2O -> Lys-Glu-Phe-Asn-Phe + Phe(NO2)-Ala-Leu-Lys; Plasmodium falciparum [Tyas 1999]
- Lys-Glu-Phe-Val-Phe-Phe(NO2)-Ala-Leu-Lys + H2O -> Lys-Glu-Phe-Val-Phe + Phe(NO2)-Ala-Leu-Lys; Plasmodium falciparum [Tyas 1999]
- Lys-Glu-Phe-Val-Phe-Phe(NO2)-Arg-Leu-Lys + H2O -> Lys-Glu-Phe-Val-Phe + Phe(NO2)-Arg-Leu-Lys; Plasmodium falciparum [Tyas 1999]
- Lys-Pro-Ile-Leu-Phe-(p-nitro)Phe-Arg-Leu + H2O -> Lys-Pro-Ile-Leu-Phe + (p-nitro)Phe-Arg-Leu; Plasmodium falciparum [Liu 2009]
- Lys-Pro-Ile-Leu-Phe-Nph-Arg-Leu + H2O -> ?; Plasmodium falciparum [DellAgli 2006]
- Lys-Pro-Ile-Lys-Phe-Phe(NO2)-Arg-Leu + H2O -> Lys-Pro-Ile-Lys-Phe + Phe(NO2)-Arg-Leu; Plasmodium falciparum [Tyas 1999]

Inhibitors (-):
- inhibition of the enzyme blocks the essential pathway of hemoglobin degradation, leading to death of the organism; Plasmodium falciparum [Francis 1994]
- none of the inhibitors analyzed to date have sufficient selectivity for plasmepsin I and II, compared to their human counterparts; Plasmodium falciparum [Berry 2000]
- plasmepsin I is a valid antimalarial drug target on two counts. First, inhibition of the enzyme correlates with inhibition of parasite growth. Second, specificity of inhibition over human aspartic proteinases is possible; Plasmodium falciparum [Moon 1998]
- (1S,2aR,3aR,3bS,4R,9aR,11aS)-2-(((1-(2-cyanophenyl)-1H-1,2,3-triazol-4-yl)methoxy)imino)-1-(furan-3-yl)-3b,6,6,9a,11a-pentamethyl-7-oxo-1,2,2a,3b,4,5,5a,6,7,9a,9b,10,11,11a-tetradecahydronaphtho(1,2':6,7)indeno(1,7a-b)oxiren-4-yl acetate (most active compound); Plasmodium falciparum [Thillainayagam 2019]
- (1S,2S,3S,4R)-3-(4-hexylphenylsulfonyl)-N-((2'-methoxybiphenyl-3-yl)methyl)-7-azabicyclo[2.2.1]heptan-2-amine; Plasmodium falciparum [Hof 2006]
- (1S,2S,3S,4R)-3-(4-hexylphenylsulfonyl)-N-(naphthalen-2-ylmethyl)-7-azabicyclo[2.2.1]heptan-2-amine; Plasmodium falciparum [Hof 2006]
- (1S,2S,3S,4R)-N-(3-bromobenzyl)-3-(4-hexylphenylsulfonyl)-7-azabicyclo[2.2.1]heptan-2-amine; Plasmodium falciparum [Hof 2006]
- (2R,3R)-4-(N-benzyl-N'-benzyloxycarbonyl-hydrazino)-2-(4-bromobenzyloxy)-3-hydroxy-N-((1S,2R)-2-hydroxyindan-1-yl)-butyramide (0.005 mM, 48% inhibition); Plasmodium falciparum [Dahlgren 2003]
- (2R,3R)-4-(N-benzyl-N'-benzyloxycarbonyl-hydrazino)-2-(4-bromobenzyloxy)-3-hydroxy-N-(2-piperidin-1-yl-ethyl)-butyramide (0.005 mM, 35% inhibition); Plasmodium falciparum [Dahlgren 2003]
- (2R,3R)-4-(N-benzyl-N'-benzyloxycarbonyl-hydrazino)-2-(4-bromobenzyloxy)-3-hydroxy-N-(2-piperidin-1-ylethyl)-butyramide (0.005 mM, 98% inhibition); Plasmodium falciparum [Dahlgren 2003]
- (2R,3R)-4-(N-benzyl-N'-benzyloxycarbonyl-hydrazino)-2-(4-bromobenzyloxy)-3-hydroxy-N-(pyridin-3-yl-methyl)-butyramide (0.005 mM, 85% of maximal activity); Plasmodium falciparum [Dahlgren 2003]
- (2R,3R)-4-(N-benzyloxycarbonylbenzylamino)-2-(4-bromobenzyloxy)-3-hydroxy-N-(2-piperidin-1-yl-ethyl)-butyramide (0.005 mM, 25% inhibition); Plasmodium falciparum [Dahlgren 2003]
- (2R,3R)-4-(N-benzyloxycarbonylbenzylamino)-2-(4-bromobenzyloxy)-3-hydroxy-N-(pyridin-3-yl-methyl)-butyramide (0.005 mM, 36% inhibition); Plasmodium falciparum [Dahlgren 2003]
- (2R,3R)-4-[((S)-2-N-benzyloxycarbonylamino-3-methylbutyryl)-benzylamino]-2-(4-bromobenzyloxy)-3-hydroxy-N-(2-piperidin-1-yl-ethyl)-butyramide (0.005 mM, 35% inhibition); Plasmodium falciparum [Dahlgren 2003]
- (2R,3R)-4-[((S)-2-N-benzyloxycarbonylamino-3-methylbutyryl)-benzylamino]-2-(4-bromobenzyloxy)-3-hydroxy-N-(pyridin-3-yl-methyl)-butyramide (0.005 mM, 44% inhibition); Plasmodium falciparum [Dahlgren 2003]
- (2R,3R)-4-[N-benzyl-N'-((S)-2-benzyloxycarbonylamino-3-methyl-butyryl)-hydrazino]-2-(4-bromobenzyloxy)-3-hydroxy-N-(pyridin-3-yl-methyl)-butyramide (0.005 mM, 48% inhibition); Plasmodium falciparum [Dahlgren 2003]
- (2R,3R)-4-[N-benzyl-N'-((S)-2-tert-butyloxycarbonyl-amino-3-methyl-butyryl)-hydrazino]-2-(4-bromobenzyloxy)-3-hydroxy-N-((1S,2R)-2-hydroxy-indan-1-yl)-butyramide (0.005 mM, 57% inhibition); Plasmodium falciparum [Dahlgren 2003]
- (2R,3R,4R)-2-(benzyloxy)-3,4-dihydroxy-N-[(1S,2R)-2-hydroxy-2,3-dihydro-1H-inden-1-yl]-4-[(2R)-3-oxo-1-oxa-4-azacyclotridecan-2-yl]butanamide; Plasmodium falciparum [Ersmark 2006a]
- (2R,3R,4R)-2-(benzyloxy)-3,4-dihydroxy-N-[(1S,2R)-2-hydroxy-2,3-dihydro-1H-inden-1-yl]-4-[(2R,11E)-3-oxo-1-oxa-4-azacyclotridec-11-en-2-yl]butanamide; Plasmodium falciparum [Ersmark 2006a]
- (2R,3R,4R,5R)-2,5-bis(benzyloxy)-3,4-dihydroxy-N,N'-bis[(1S,2R)-2-hydroxy-2,3-dihydro-1H-inden-1-yl]hexanediamide; Plasmodium falciparum [Ersmark 2006a]
- (2R,3R,4R,5R)-2,5-bis[[(2E)-3-(1,3-benzodioxol-5-yl)prop-2-en-1-yl]oxy]-3,4-dihydroxy-N-[(1S,2R)-2-hydroxy-2,3-dihydro-1H-inden-1-yl]-6-oxo-6-[2-(3-phenylpropanoyl)hydrazino]hexanamide; Plasmodium falciparum [Ersmark 2006b]
- (2R,3R,4R,5R)-2,5-bis[[(2E)-3-(4-acetylphenyl)prop-2-en-1-yl]oxy]-3,4-dihydroxy-N,N'-bis[(1S,2R)-2-hydroxy-2,3-dihydro-1H-inden-1-yl]hexanediamide; Plasmodium falciparum [Ersmark 2006b]
- (2R,3R,4R,5R)-2,5-bis[[(2E)-3-(4-acetylphenyl)prop-2-en-1-yl]oxy]-3,4-dihydroxy-N-[(1S,2R)-2-hydroxy-2,3-dihydro-1H-inden-1-yl]-6-oxo-6-[2-(3-phenylpropanoyl)hydrazino]hexanamide; Plasmodium falciparum [Ersmark 2006b]
- (2R,3R,4R,5R)-2,5-bis[[(2E)-3-bromoprop-2-en-1-yl]oxy]-3,4-dihydroxy-N-[(1S,2R)-2-hydroxy-2,3-dihydro-1H-inden-1-yl]-6-oxo-6-[2-(3-phenylpropanoyl)hydrazino]hexanamide; Plasmodium falciparum [Ersmark 2006b]
- (2R,3R,4R,5R)-2,5-bis[[(2E)-3-bromoprop-2-en-1-yl]oxy]-6-[2-[(4-tert-butylphenyl)carbonyl]hydrazino]-3,4-dihydroxy-N-[(1S,2R)-2-hydroxy-2,3-dihydro-1H-inden-1-yl]-6-oxohexanamide; Plasmodium falciparum [Ersmark 2006b]
- (2R,3R,4R,5R)-2,5-bis[[(2E)-3-bromoprop-2-en-1-yl]oxy]-N'1,N'6-bis[(4-tert-butylphenyl)carbonyl]-3,4-dihydroxyhexanedihydrazide; Plasmodium falciparum [Ersmark 2006b]
- (2R,3R,4R,5R)-3,4-dihydroxy-N,N'-bis[(1S,2R)-2-hydroxy-2,3-dihydro-1H-inden-1-yl]-2,5-bis(prop-2-en-1-yloxy)hexanediamide; Plasmodium falciparum [Ersmark 2006a, Ersmark 2006b]
- (2R,3R,4R,5R)-N1,N6-bis[(1S,2R)-2-hydroxy-1-indanyl]-2,5-bis[(2E)-3-(2,4-dimethoxy-3,5-pyrimidin)-2-propenyl-oxy]-3,4-dihydroxyhexane-1,6-diamide; Plasmodium falciparum [Ersmark 2004]
- (2R,3R,4R,5R)-N1,N6-bis[(1S,2R)-2-hydroxy-1-indanyl]-2,5-bis[(2E)-3-(2,5-dimethyl-3,4-oxazol)-2-propenyloxy]-3,4-dihydroxyhexane-1,6-diamide; Plasmodium falciparum [Ersmark 2004]
- (2R,3R,4R,5R)-N1,N6-bis[(1S,2R)-2-hydroxy-1-indanyl]-2,5-bis[(2E)-3-(3,4-methylenedioxyphenyl)-2-propenyloxy]-3,4-dihydroxyhexane-1,6-diamide; Plasmodium falciparum [Ersmark 2004]
- (2R,3R,4R,5R)-N1,N6-bis[(1S,2R)-2-hydroxy-1-indanyl]-2,5-bis[(2E)-3-(3-thienyl)-2-propenyloxy]-3,4-dihydroxyhexane-1,6-diamide; Plasmodium falciparum [Ersmark 2004]
- (2R,3R,4R,5R)-N1,N6-bis[(1S,2R)-2-hydroxy-1-indanyl]-2,5-bis[(2E)-3-(4-acetylphenyl)-2-propenyloxy]-3,4-dihydroxyhexane-1,6-diamide; Plasmodium falciparum [Ersmark 2004]
- (2R,3R,4R,5R)-N1,N6-bis[(1S,2R)-2-hydroxy-1-indanyl]-2,5-bis[(2E)-3-(4-fluorophenyl)-2-propenyloxy]-3,4-dihydroxyhexane-1,6-diamide; Plasmodium falciparum [Goldberg 1991, Ersmark 2004]
- (2R,3R,4R,5R)-N1,N6-bis[(1S,2R)-2-hydroxy-1-indanyl]-2,5-bis[(2E)-3-(4-tolyl)-2-propenyloxy]-3,4-dihydroxyhexane-1,6-diamide; Plasmodium falciparum [Ersmark 2004]
- (2R,3R,4R,5R)-N1,N6-bis[(1S,2R)-2-hydroxy-1-indanyl]-2,5-bis[(2E)-3-bromo-2-propenyloxy]-3,4-dihydroxyhexane-1,6-diamide; Plasmodium falciparum [Ersmark 2004]
- (2R,3R,4R,5R)-N1,N6-bis[(1S,2R)-2-hydroxy-1-indanyl]-2,5-bis[(2E)-3-phenyl-2-propenyloxy]-3,4-dihydroxyhexane-1,6-diamide; Plasmodium falciparum [Ersmark 2004]
- (2R,3R,4R,5R)-N1,N6-bis[(1S,2R)-2-hydroxy-1-indanyl]-2,5-bis[(2E)-5-phenyl-pent-2-en-4-ynyl]-3,4-dihydroxyhexane-1,6-diamide; Plasmodium falciparum [Ersmark 2004]
- (2R,3R,4R,5R)-N1,N6-bis[(1S,2R)-2-hydroxy-1-indanyl]-2,5-bis[(2E)-5-trimethylsilyl-pent-2-en-4-ynyl]-3,4-dihydroxyhexane-1,6-diamide; Plasmodium falciparum [Ersmark 2004]
- (2R,3R,4R,5R)-N1,N6-bis[(1S,2R)-2-hydroxy-1-indanyl]-2,5-bis[(2E)-pent-2-en-4-ynyl]-3,4-dihydroxyhexane-1,6-diamide; Plasmodium falciparum [Goldberg 1991, Ersmark 2004]
- (2R,3R,4R,5R)-N1,N6-bis[(1S,2R)-2-hydroxy-1-indanyl]-2,5-bis[(2E,4E)-5-(methoxycarbonyl)-pent-2,4-dienyloxy]-3,4-dihydroxyhexane-1,6-diamide; Plasmodium falciparum [Ersmark 2004]
- (2R,3R,4R,5R)-N1,N6-bis[(1S,2R)-2-hydroxy-1-indanyl]-2,5-bis[(2E,4E)-5-phenyl-pentadienyloxy]-3,4-dihydroxyhexane-1,6-diamide; Plasmodium falciparum [Ersmark 2004]
- (2S,3R)-4-(N-benzyl-N'-benzyloxycarbonyl-hydrazino)-2-(4-bromobenzyloxy)-3-hydroxy-N-(2-piperidin-1-yl-ethyl)-butyramide (0.005 mM, 55% inhibition); Plasmodium falciparum [Dahlgren 2003]
- (2S,3S)-4-(N-benzyl-N'-benzyloxycarbonyl-hydrazino)-2-(4-bromobenzyloxy)-3-hydroxy-N-(2-piperidin-1-yl-ethyl)-butyramide (0.005 mM, 57% inhibition); Plasmodium falciparum [Dahlgren 2003]
- (2S,5S,14S,17S,18S)-N-(2-amino-2-oxoethyl)-17-benzyl-18-hydroxy-14-[[N-(3-methylbutanoyl)-L-valyl]amino]-2-(1-methylethyl)-3,8,15,20-tetraoxo-1,4,9,16-tetraazacycloicosane-5-carboxamide; Plasmodium falciparum [Ersmark 2006b]
- (2S,5S,6R)-3-aza-2-(p-bromobenzyl)-5-hydroxy-7-phenyl-6-[(picolyl-L-valinyl)amino]heptanoyl amide; Plasmodium falciparum [Noteberg 2003]
- (2S,5S,6R)-3-aza-2-[m-(m-aminophenyl)benzyl]-5-hydroxy-7-phenyl-6-[(picolyl-L-valinyl)amino]heptanoyl amide; Plasmodium falciparum [Noteberg 2003]
- (2S,5S,6R)-3-aza-2-[m-(p-methylphenyl)benzyl]-5-hydroxy-7-phenyl-6-[(picolyl-L-valinyl)amino]heptanoyl amide; Plasmodium falciparum [Noteberg 2003]
- (2S,5S,6R)-3-aza-2-[p-(m-aminophenyl)benzyl]-5-hydroxy-7-phenyl-6-[(picolyl-L-valinyl)amino]heptanoyl amide; Plasmodium falciparum [Noteberg 2003]
- (2S,5S,6R)-3-aza-2-[p-(p-methylphenyl)benzyl]-5-hydroxy-7-phenyl-6-[(picolyl-L-valinyl)amino]heptanoyl amide; Plasmodium falciparum [Noteberg 2003]
- (2S,5S,6R)-3-aza-5-hydroxy-2-[m-(o-methoxyphenyl)-benzyl]-7-phenyl-6-[(picolyl-L-valinyl)amino]heptanoyl amide; Plasmodium falciparum [Noteberg 2003]
- (2S,5S,6R)-3-aza-5-hydroxy-2-[p-(o-methoxyphenyl)-benzyl]-7-phenyl-6-[(picolyl-L-valinyl)amino]heptanoyl amide; Plasmodium falciparum [Noteberg 2003]
- (2S,5S,6R)-3-aza-5-hydroxy-7-phenyl-2-(m-phenylbenzyl)-6-[(picolyl-L-valinyl)amino]heptanoyl amide; Plasmodium falciparum [Noteberg 2003]
- (2S,5S,6R)-3-aza-5-hydroxy-7-phenyl-2-(p-phenylbenzyl)-6-[(picolyl-L-valinyl)amino]heptanoyl amide; Plasmodium falciparum [Noteberg 2003]
- (2S,5S,6R)-3-aza-5-hydroxy-7-phenyl-6-[(picolyl-L-valinyl)amino]-2-(m-(trifluoromethanesulfonyloxy)benzyl)-heptanoyl amide; Plasmodium falciparum [Noteberg 2003]
- (3S,4S)-5-(4-bromobenzyloxy)-3-hydroxy-4-(2-thiophen-2-ylacetylamino)pentanoic acid [(S)-1-((S)-1-carbamoyl-3-methylbutylcarbamoyl)ethyl]amide; Plasmodium falciparum [Johansson 2004]
- (3S,4S)-5-(4-bromobenzyloxy)-4-(3,3-diphenylpropionylamino)-3-hydroxypentanoic acid [(S)-1-((S)-1-carbamoyl-3-methylbutylcarbamoyl)ethyl]amide; Plasmodium falciparum [Johansson 2004]
- (3S,4S)-5-(4-bromobenzyloxy)-4-diphenylacetylamino-3-hydroxypentanoic acid [(S)-1-((S)-1-carbamoyl-3-methylbutylcarbamoyl)ethyl]amide; Plasmodium falciparum [Johansson 2004]
- (3S,4S)-N-butyl-3-hydroxy-6-methyl-4-((2S,3S)-3-methyl-2-(2-(naphthalen-2-yloxy)acetamido)pentanamido)heptanamide; Plasmodium falciparum [DellAgli 2006]
- (4R)-3-[(2S,3S)-3-[[(2,6-dimethylphenoxy)acetyl]amino]-2-hydroxy-4-phenylbutanoyl]-N-[(1S,2R)-2-hydroxy-2,3-dihydro-1H-inden-1-yl]-5,5-dimethyl-1,3-thiazolidine-4-carboxamide; Plasmodium falciparum [Ersmark 2006b]
- (4R)-3-[(2S,3S)-3-{[(2,6-dimethylphenoxy)acetyl]amino}-2-hydroxy-4-phenylbutanoyl]-N-[(1S,2R)-2-hydroxy-2,3-dihydro-1H-inden-1-yl]-5,5-dimethyl-1,3-thiazolidine-4-carboxamide (i.e. KNI-10006, crystallization data); Plasmodium falciparum [Bhaumik 2011]
- (4R)-N-tert-butyl-3-[(2S,3S)-2-hydroxy-3-([N-[(isoquinolin-5-yloxy)acetyl]-S-methyl-L-cysteinyl]amino)-4-phenylbutanoyl]-1,3-thiazolidine-4-carboxamide; Plasmodium falciparum [Ersmark 2006b]
- (5E)-5-[[2,5-dimethyl-1-(4-methylphenyl)-1H-pyrrol-3-yl]methylidene]-2,6-dihydroxypyrimidin-4(5H)-one; Plasmodium falciparum [Chaudhary 2016]
- (5S)-1-[(2S,3R)-2-hydroxy-4-phenyl-3-[(picolyl-L-valinyl)amino]butyl]-5-(p-phenylbenzyl)imidazolidine-2,4-dione; Plasmodium falciparum [Noteberg 2003]
- (5S)-5-(p-bromobenzyl)-1-[(2S,3R)-2-hydroxy-4-phenyl-3-[(picolyl-L-valinyl)amino]butyl]imidazoline-2,4-dione; Plasmodium falciparum [Noteberg 2003]
- (S)-2,3-dihydro-1H-indole-2-carboxylic acid ((1S,2S)-1-(4-bromobenzyloxymethyl)-3-[(S)-1-((S)-1-carbamoyl-3-methylbutylcarbamoyl)ethylcarbamoyl]-2-hydroxy-propyl)amide; Plasmodium falciparum [Johansson 2004]
- (S)-propyl 6-(tert-butoxycarbonylamino)-2-((S)-2-(4-(4-((2S,3S)-1-((3S,4S)-1-(butylamino)-3-hydroxy-6-methyl-1-oxoheptan-4-ylamino)-3-methyl-1-oxopentan-2-ylcarbamoyl)phenoxy)benzamido)-4-methylpentanamido)hexanoate (not cytotoxic against human fibroblasts at 0.100 mM and are highly selective for plasmepsins vs human cathepsin D); Plasmodium falciparum [DellAgli 2006]
- (S)-propyl 6-amino-2-((S)-2-(4-(4-((2S,3S)-1-((3S,4S)-1-(butylamino)-3-hydroxy-6-methyl-1-oxoheptan-4-ylamino)-3-methyl-1-oxopentan-2-ylcarbamoyl)phenoxy)benzamido)-4-methylpentanamido)hexanoate; Plasmodium falciparum [DellAgli 2006]
- 1-[2-hydroxy-3-(1,2,3,4,5,6,7,8-octahydrophenanthren-9-yloxy)propyl]-4-(3-methoxyphenyl)piperazin-1-ium; Plasmodium falciparum [Friedman 2009]
- 17-benzyl-14-[2-(3,3-dimethyl-butyrylamino)-3-methyl-butyrylamino]-18-hydroxy-2-isopropyl-3,8,15,20-tetraoxo-1,4,9,16-tetraaza-cycloicosane-5-carboxylic acid carbamoylmethyl-amide; Plasmodium falciparum [Berry 2000]
- 2,3-difluoro-4-methyl-N-[4-([[1-(3-methylbutyl)piperidin-4-yl][(4-pentylphenyl)carbonyl]amino]methyl)phenyl]benzamide; Plasmodium falciparum [Boss 2006]
- 2,5-Bis-allyloxy-3,4-dihydroxy-hexanedioic acid bis-[(2-hydroxy-indan-1-yl)-amide]; Plasmodium falciparum [Ersmark 2004]
- 2,5-Bis-benzyloxy-3,4-dihydroxy-hexanedioic acid bis-[(2-hydroxy-indan-1-yl)-amide]; Plasmodium falciparum [Ersmark 2004]
- 3'-(((1S,2S,3S,4R)-3-(4-hexylphenylsulfonyl)-7-azabicyclo[2.2.1]heptan-2-ylamino)methyl)biphenyl-2-ol; Plasmodium falciparum [Hof 2006]
- 3,5,12-trihydroxy-3-(hydroxyacetyl)-10-methoxy-6,11-dioxo-1,2,3,4,5a,6,11,11a-octahydrotetracen-1-yl 3,4-di-O-acetyl-2,6-dideoxyhexopyranoside; Plasmodium falciparum [Friedman 2009]
- 3-[3-(4-chlorophenyl)-3-hydroxy-3-phenylpropyl]-3-azoniabicyclo[4.2.1]nonane; Plasmodium falciparum [Friedman 2009]
- 4-(1,3-benzodioxol-5-yl)-Nalpha-[(2S,3S)-2-hydroxy-3-([N-[3-(1H-indol-3-yl)propanoyl]-L-valyl]amino)-4-phenylbutyl]-L-phenylalaninamide; Plasmodium falciparum [Ersmark 2006b]
- 4-(1-benzofuran-2-yl)-Nalpha-[(2S,3S)-2-hydroxy-4-phenyl-3-[[N-(pyridin-2-ylcarbonyl)-L-valyl]amino]butyl]-L-phenylalaninamide; Plasmodium falciparum [Ersmark 2006b]
- 5-[bis[(benzyloxy)carbonyl]amino]-6-[[1-hydrazinyl-3-(4-hydroxyphenyl)-1-oxopropan-2-yl]amino]-6-oxohexan-1-aminium; Plasmodium falciparum [Friedman 2009]
- artemisinin; Plasmodium falciparum [Nerdy 2017]
- benzo[1,3]dioxole-5-carboxylic acid ((1S,2S)-1-(4-bromobenzyloxymethyl)-3-[(S)-1-((S)-1-carbamoyl-3-methyl-butylcarbamoyl)ethylcarbamoyl]-2-hydroxypropyl)-amide; Plasmodium falciparum [Johansson 2004]
- benzyl 2-benzyl-2-[(2S,3R)-3-[(4-bromobenzyl)oxy]-2-hydroxy-4-oxo-4-[(2-piperidin-1-ylethyl)amino]butyl]hydrazinecarboxylate; Plasmodium falciparum [Ersmark 2006b]
- benzyl 3-benzyl-4-([2-[(1-formyl-3-methylbutyl)amino]-2-oxo-1-phenylethyl]amino)-4-oxobutanoate; Plasmodium falciparum [Ersmark 2006b]
- benzyl [(1S,4S,5R,6R,7S,10S)-4,7-bis[(4-cyanophenoxy)methyl]-5,6-dihydroxy-1,10-bis(1-methylethyl)-2,9,12-trioxo-14-phenyl-13-oxa-3,8,11-triazatetradec-1-yl]carbamate; Plasmodium falciparum [Ersmark 2006b]
- gossypetin; Plasmodium falciparum [Nerdy 2017]
- hibiscetin; Plasmodium falciparum [Nerdy 2017]
- isovaleryl-pepstatin; Plasmodium falciparum [Moon 1997]
- Iva-Val-Val-Sta-Ala-Sta; Plasmodium falciparum [Tyas 1999]
- KNI-10333 (nanomolar inhibition activity); Plasmodium falciparum [Mishra 2018]
- KNI-10743 (nanomolar inhibition activity); Plasmodium falciparum [Mishra 2018]
- KPFEL-PSI(CH2-NH)-AWT (combinatorial chemistry derived peptide inhibitor); Plasmodium falciparum [Liu 2009]
- KPFSL-PSI(CH2-NH)-LQF (combinatorial chemistry derived peptide inhibitor, 5fold selectivity over human cathepsin D); Plasmodium falciparum [Liu 2009]
- KPLEF-PSI(CH2-NH)-FRV (combinatorial chemistry derived peptide inhibitor); Plasmodium falciparum [Liu 2009]
- KPLEF-PSI(CH2-NH)-YRV (combinatorial chemistry derived peptide inhibitor); Plasmodium falciparum [Liu 2009]
- KPnorLSnorL-PSI(CH2-NH)-LQI (combinatorial chemistry derived peptide inhibitor); Plasmodium falciparum [Liu 2009]
- KPVEF-PSI(CH2-NH)-RQT (combinatorial chemistry derived peptide inhibitor); Plasmodium falciparum [Liu 2009]
- LV-928; Plasmodium falciparum [Rasina 2016]
- methyl [4'-([[1-(1H-imidazol-2-ylmethyl)piperidin-4-yl][(4-pentylphenyl)carbonyl]amino]methyl)biphenyl-4-yl]acetate; Plasmodium falciparum [Boss 2006]
- methyl [4'-([[1-(3-methylbutyl)piperidin-4-yl][(4-pentylphenyl)carbonyl]amino]methyl)biphenyl-4-yl]acetate; Plasmodium falciparum [Boss 2006]
- N'1-[(E)-(2,3-dihydroxyphenyl)methylidene]-N'3-[(Z)-(2,3-dihydroxyphenyl)methylidene]benzene-1,3-dicarbohydrazide; Plasmodium falciparum [Tyas 1998, Moon 1997]
- N,N-dibutyl-3-(1,4-dihydronaphthalen-1-yl)-3-hydroxybutan-1-aminium; Plasmodium falciparum [Friedman 2009]
- N-((1S,2S)-1-(4-benzo[1,3]dioxol-5-yl-benzyloxymethyl)-3-[(S)-1-((S)-1-carbamoyl-3-methyl-butylcarbamoyl)-ethylcarbamoyl]-2-hydroxy-propyl)-2,4,6-trifluorobenzamide; Plasmodium falciparum [Johansson 2005]
- N-((1S,2S)-1-(4-bromobenzyloxymethyl)-2-hydroxy-3-[2-(3-methoxyphenyl)ethylcarbamoyl]propyl)-2,4,6-trifluorobenzamide; Plasmodium falciparum [Johansson 2004]
- N-((1S,2S)-1-(4-bromobenzyloxymethyl)-3-[(S)-1-((S)-1-carbamoyl-3-methylbutylcarbamoyl)ethylcarbamoyl]-2-hydroxypropyl)-2,4,6-trifluorobenzamide; Plasmodium falciparum [Johansson 2004]
- N-((1S,2S)-1-(4-bromobenzyloxymethyl)-3-[(S)-1-((S)-1-carbamoyl-3-methylbutylcarbamoyl)ethylcarbamoyl]-2-hydroxypropyl)-3,4-dichlorobenzamide; Plasmodium falciparum [Johansson 2004]
- N-((1S,2S)-1-(biphenyl-4-ylmethoxymethyl)-2-hydroxy-3-[2-(3-methoxy-phenyl)-ethylcarbamoyl]-propyl)-2,4,6-trifluorobenzamide; Plasmodium falciparum [Johansson 2005]
- N-((1S,2S)-1-(biphenyl-4-ylmethoxymethyl)-3-[(S)-1-((S)-1-carbamoyl-3-methyl-butylcarbamoyl)-ethylcarbamoyl]-2-hydroxy-propyl)-2,4,6-trifluorobenzamide; Plasmodium falciparum [Johansson 2005]
- N-((1S,2S)-2-hydroxy-3-[2-(3-methoxy-phenyl)-ethyl-carbamoyl]-1-(4-thiophen-3-yl-benzyloxymethyl)-propyl)-2,4,6-trifluorobenzamide; Plasmodium falciparum [Johansson 2005]
- N-((2S)-1-((2S)-6-amino-1-(4-(6-methoxyquinolin-8-ylamino)pentylamino)-1-oxohexan-2-ylamino)-1-oxopropan-2-yl)-4-(4-((2S,3S)-1-((3S,4S)-1-(butylamino)-3-hydroxy-6-methyl-1-oxoheptan-4-ylamino)-3-methyl-1-oxopentan-2-ylcarbamoyl)phenoxy)benzamide; Plasmodium falciparum [DellAgli 2006]
- N-((2S,3S)-1-((3S,4S)-1-(butylamino)-3-hydroxy-6-methyl-1-oxoheptan-4-ylamino)-3-methyl-1-oxopentan-2-yl)-4-(4-((2S)-1-((2S)-1-(4-(6-methoxyquinolin-8-ylamino)pentylamino)-1-oxopropan-2-ylamino)-1-oxopropan-2-ylcarbamoyl)phenoxy)benzamide; Plasmodium falciparum [DellAgli 2006]
- N-((2S,3S)-1-((3S,4S)-1-(butylamino)-3-hydroxy-6-methyl-1-oxoheptan-4-ylamino)-3-methyl-1-oxopentan-2-yl)-4-(4-((2S)-1-((2S)-1-(4-(6-methoxyquinolin-8-ylamino)pentylamino)-1-oxopropan-2-ylamino)-4-methyl-1-oxopentan-2-ylcarbamoyl)phenoxy)benzamide (not cytotoxic against human fibroblasts at 0.100 mM and are highly selective for plasmepsins vs human cathepsin D); Plasmodium falciparum [DellAgli 2006]
- N-((2S,3S)-1-((3S,4S)-1-(butylamino)-3-hydroxy-6-methyl-1-oxoheptan-4-ylamino)-3-methyl-1-oxopentan-2-yl)-4-(4-((2S)-1-((2S)-1-(4-(6-methoxyquinolin-8-ylamino)pentylamino)-4-methyl-1-oxopentan-2-ylamino)-4-methyl-1-oxopentan-2-ylcarbamoyl)phenoxy)benzamid; Plasmodium falciparum [DellAgli 2006]
- N-((2S,3S)-1-((3S,4S)-1-(butylamino)-3-hydroxy-6-methyl-1-oxoheptan-4-ylamino)-3-methyl-1-oxopentan-2-yl)-4-(4-((2S)-1-((2S)-1-(4-(6-methoxyquinolin-8-ylamino)pentylamino)-4-methyl-1-oxopentan-2-ylamino)-4-methyl-1-oxopentan-2-ylcarbamoyl)phenoxy)benzamide; Plasmodium falciparum [DellAgli 2006]
- N-((2S,3S)-1-((3S,4S)-1-(butylamino)-3-hydroxy-6-methyl-1-oxoheptan-4-ylamino)-3-methyl-1-oxopentan-2-yl)-4-(4-((2S)-1-(4-(6-methoxyquinolin-8-ylamino)pentylamino)-4-methyl-1-oxopentan-2-ylcarbamoyl)phenoxy)benzamide (not cytotoxic against human fibroblasts at 0.100 mM and are highly selective for plasmepsins vs human cathepsin D); Plasmodium falciparum [DellAgli 2006]
- N-((2S,3S)-1-((3S,4S)-1-(butylamino)-3-hydroxy-6-methyl-1-oxoheptan-4-ylamino)-3-methyl-1-oxopentan-2-yl)-4-(4-(4-(6-methoxyquinolin-8-ylamino)pentylcarbamoyl)phenoxy)benzamide; Plasmodium falciparum [DellAgli 2006]
- N-([5-[3,5-bis(trifluoromethyl)phenyl]furan-2-yl]methyl)-N-[1-(3-methylbutyl)piperidin-4-yl]-5-pentylpyridine-2-carboxamide; Plasmodium falciparum [Boss 2006]
- N-[(1S)-1-([(1S,2S)-3-[(2-amino-2-oxoethyl)(benzyl)amino]-1-benzyl-2-hydroxypropyl]carbamoyl)-2-methylpropyl]pyridine-2-carboxamide; Plasmodium falciparum [Ersmark 2006b]
- N-[(1S)-1-[[(1S,2S)-1-([[4-(1,3-benzodioxol-5-yl)benzyl]oxy]methyl)-4-[[(1S)-2-[[(1S)-1-carbamoyl-3-methylbutyl]amino]-1-methyl-2-oxoethyl]amino]-2-hydroxy-4-oxobutyl]carbamoyl]-2-methylpropyl]pyridine-2-carboxamide; Plasmodium falciparum [Ersmark 2006b]
- N-[(1S)-1-[[(1S,2S)-1-[[(4-bromobenzyl)oxy]methyl]-4-[[(1S)-2-[[(1S)-1-carbamoyl-3-methylbutyl]amino]-1-methyl-2-oxoethyl]amino]-2-hydroxy-4-oxobutyl]carbamoyl]-2-methylpropyl]pyridine-2-carboxamide; Plasmodium falciparum [Ersmark 2006b]
- N-[(1S)-1-[[(1S,2S)-1-benzyl-4-[[(1S)-2-[[(1S)-1-carbamoyl-3-methylbutyl]amino]-1-methyl-2-oxoethyl]amino]-2-hydroxy-4-oxobutyl]carbamoyl]-2-methylpropyl]pyridine-2-carboxamide; Plasmodium falciparum [Ersmark 2006b]
- N-[(1S)-1-[[(1S,2S)-3-([(1S)-2-amino-1-[(4'-methylbiphenyl-4-yl)methyl]-2-oxoethyl]amino)-1-benzyl-2-hydroxypropyl]carbamoyl]-2-methylpropyl]pyridine-2-carboxamide; Plasmodium falciparum [Ersmark 2006b]
- N-[(1S)-1-[[(1S,2S)-3-[[(1S)-2-amino-1-(biphenyl-3-ylmethyl)-2-oxoethyl]amino]-1-benzyl-2-hydroxypropyl]carbamoyl]-2-methylpropyl]pyridine-2-carboxamide; Plasmodium falciparum [Ersmark 2006b]
- N-[(1S)-1-[[(1S,2S)-3-[[(1S)-2-amino-1-(biphenyl-4-ylmethyl)-2-oxoethyl](benzyl)amino]-1-benzyl-2-hydroxypropyl]carbamoyl]-2-methylpropyl]pyridine-2-carboxamide; Plasmodium falciparum [Ersmark 2006b]
- N-[(1S)-1-[[(1S,2S)-3-[[(1S)-2-amino-1-(biphenyl-4-ylmethyl)-2-oxoethyl]amino]-1-benzyl-2-hydroxypropyl]carbamoyl]-2-methylpropyl]pyridine-2-carboxamide; Plasmodium falciparum [Ersmark 2006b]
- N-[(1S,2S)-1-(4-bromobenzyloxymethyl)-3-cyclohexylcarbamoyl-2-hydroxypropyl]-2,4,6-trifluorobenzamide; Plasmodium falciparum [Johansson 2004]
- N-[(1S,2S)-1-(biphenyl-4-ylmethoxymethyl)-3-cyclo-hexylcarbamoyl-2-hydroxypropyl]-2,4,6-trifluorobenzamide; Plasmodium falciparum [Johansson 2005]
- N-[(1S,2S)-1-[[(4-bromobenzyl)oxy]methyl]-4-[[(1S)-2-[[(1S)-1-carbamoyl-3-methylbutyl]amino]-1-methyl-2-oxoethyl]amino]-2-hydroxy-4-oxobutyl]-2,4,6-trifluorobenzamide; Plasmodium falciparum [Ersmark 2006b]
- N-[(1S,2S)-3-[(S)-1-((S)-1-carbamoyl-3-methyl-butyl-carbamoyl)-ethylcarbamoyl]-2-hydroxy-1-(4-thiophen-3-yl-benzyloxymethyl)-propyl]-2,4,6-trifluorobenzamide; Plasmodium falciparum [Johansson 2005]
- N-[(1S,2S)-3-cyclohexylcarbamoyl-2-hydroxy-1-(4-thiophen-3-yl-benzyloxymethyl)-propyl]-2,4,6-trifluorobenzamide; Plasmodium falciparum [Johansson 2005]
- N-[(3S)-3-[(2S,5S,14S)-14-[(3,3-dimethylbutanoyl)amino]-2-(1-methylethyl)-3,11,15-trioxo-1,4,10-triazacyclopentadecan-5-yl]-3-hydroxypropanoyl]-L-valyl-L-leucylglycinamide; Plasmodium falciparum [Ersmark 2006b]
- N-[(3S,4S)-3-hydroxy-6-phenyl-4-[[N-(pyridin-2-ylcarbonyl)-L-valyl]amino]hexanoyl]-L-alanyl-L-leucinamide; Plasmodium falciparum [Ersmark 2006b]
- N-[1-(3-methylbutyl)piperidin-4-yl]-4-pentyl-N-[4-[(pyridin-3-ylmethyl)carbamoyl]benzyl]benzamide; Plasmodium falciparum [Boss 2006]

References:
[Goldberg 1991] Goldberg, D.E.; Slater, A.F.G.; Beavis, R.; Chait, B.; Cerami, A.; Henderson, G.B. Hemoglobin degradation in the human malaria pathogen Plasmodium falciparum: a catabolic pathway initiated by a specific aspartic protease (1991), J. Exp. Med., 173, 961-969.
[Francis 1994] Francis, S.E.; Gluzman, I.Y.; Oksman, A.; Knickerbocker, A.; Mueller, R.; Bryant, M.L.; Sherman, D.R.; Russell, D.G.; Goldberg, D.E. Molecular characterization and inhibition of a Plasmodium falciparum aspartic hemoglobinase (1994), EMBO J., 13, 306-317.
[Gluzman 1994] Gluzman, I.Y.; Francis, S.E.; Oksman, A.; Smith, C.E.; Duffin, K.L.; Goldberg, D.E. Order and specificity of the Plasmodium falciparum hemoglobin degradation pathway (1994), J. Clin. Invest., 93, 1602-1608.
[Ersmark 2004] Ersmark, K.; Feierberg, I.; Bjelic, S.; Hamelink, E.; Hackett, F.; Blackman, M.J.; Hulten, J.; Samuelsson, B.; Aqvist, J.; Hallberg, A. Potent inhibitors of the Plasmodium falciparum enzymes plasmepsin I and II devoid of cathepsin D inhibitory activity (2004), J. Med. Chem., 47, 110-122.
[Berry 2000] Berry, C. Plasmepsins as antimalarial targets (2000), Curr. Opin. Drug Discov. Devel., 3, 624-629.
[Dahlgren 2003] Dahlgren, A.; Kvarnstrom, I.; Vrang, L.; Hamelink, E.; Hallberg, A.; Rosenquist, A.; Samuelsson, B. New inhibitors of the malaria aspartyl proteases plasmepsin I and II (2003), Bioorg. Med. Chem., 11, 3423-3437.
[Francis 1997] Francis, S.E.; Banerjee, R.; Goldberg, D.E. Biosynthesis and maturation of the malaria aspartic hemoglobinases plasmepsins I and II (1997), J. Biol. Chem., 272, 14961-14968.
[Moon 1998] Moon, R.P.; Bur, D.; Loetscher, H.; D'Arcy, A.; Tyas, L.; Oefner, C.; Grueninger-Leitch, F.; Mona, D.; Rupp, K.; Dorn, A.; Matile, H.; Certa, U.; Berry, C.; Kay, J.; Ridley, R.G. Studies on plasmepsins I and II from the malarial parasite Plasmodium falciparum and their exploitation as drug targets (1998), Adv. Exp. Med. Biol., 436, 397-406.
[Noteberg 2003] Noteberg, D.; Hamelink, E.; Hulten, J.; Wahlgren, M.; Vrang, L.; Samuelsson, B.; Hallberg, A. Design and synthesis of plasmepsin I and plasmepsin II inhibitors with activity in Plasmodium falciparum-infected cultured human erythrocytes (2003), J. Med. Chem., 46, 734-746.
[Siripurkpong 2002] Siripurkpong, P.; Yuvaniyama, J.; Wilairat, P.; Goldberg, D.E. Active Site Contribution to Specificity of the Aspartic Proteases Plasmepsins I and II (2002), J. Biol. Chem., 277, 41009-41013.
[Tyas 1999] Tyas, L.; Gluzman, I.; Moon, R.P.; Rupp, K.; Westling, J.; Ridley, R.G.; Kay, J.; Goldberg, D.E.; Berry, C. Naturally-occurring and recombinant forms of the aspartic proteinases plasmepsins I and II from the human malaria parasite Plasmodium falciparum (1999), FEBS Lett., 454, 210-214.
[Tyas 1998] Tyas, L.; Moon, R.P.; Loetscher, H.; Dunn, B.M.; Kay, J.; Ridley, R.G.; Berry, C. Plasmepsins I and II from the malarial parasite Plasmodium falciparum (1998), Adv. Exp. Med. Biol., 436, 407-411.
[Moon 1997] Moon, R.P.; Tyas, L.; Certa, U.; Rupp, K.; Bur, D.; Jacquet, C.; Matile, H.; Loetscher, H.; Grueninger-Leitch, F.; et al. Expression and characterization of plasmepsin I from Plasmodium falciparum (1997), Eur. J. Biochem., 244, 552-560.
[Ersmark 2006a] Ersmark, K.; Nervall, M.; Gutierrez-de-Teran, H.; Hamelink, E.; Janka, L.K.; Clemente, J.C.; Dunn, B.M.; Gogoll, A.; Samuelsson, B.; Qvist, J.; Hallberg, A. Macrocyclic inhibitors of the malarial aspartic proteases plasmepsin I, II, and IV (2006), Bioorg. Med. Chem., 14, 2197-2208.
[Johansson 2004] Johansson, P.O.; Chen, Y.; Belfrage, A.K.; Blackman, M.J.; Kvarnstroem, I.; Jansson, K.; Vrang, L.; Hamelink, E.; Hallberg, A.; Rosenquist, A.; Samuelsson, B. Design and synthesis of potent inhibitors of the malaria aspartyl proteases plasmepsin I and II. Use of solid-phase synthesis to explore novel statine motifs (2004), J. Med. Chem., 47, 3353-3366.
[Johansson 2005] Johansson, P.O.; Lindberg, J.; Blackman, M.J.; Kvarnstroem, I.; Vrang, L.; Hamelink, E.; Hallberg, A.; Rosenquist, A.; Samuelsson, B. Design and synthesis of potent inhibitors of plasmepsin I and II: X-ray crystal structure of inhibitor in complex with plasmepsin II (2005), J. Med. Chem., 48, 4400-4409.
[Ersmark 2006b] Ersmark, K.; Samuelsson, B.; Hallberg, A. Plasmepsins as potential targets for new antimalarial therapy (2006), Med. Res. Rev., 26, 626-666.
[Hof 2006] Hof, F.; Schutz, A.; Fah, C.; Meyer, S.; Bur, D.; Liu, J.; Goldberg, D.E.; Diederich, F. Starving the malaria parasite: inhibitors active against the aspartic proteases plasmepsins I, II, and IV (2006), Angew. Chem., 45, 2138-2141.
[Boss 2006] Boss, C.; Corminboeuf, O.; Grisostomi, C.; Meyer, S.; Jones, A.F.; Prade, L.; Binkert, C.; Fischli, W.; Weller, T.; Bur, D. Achiral, cheap, and potent inhibitors of plasmepsins I, II, and IV (2006), ChemMedChem, 1, 1341-1345.
[Bonilla 2007a] Bonilla, J.A.; Moura, P.A.; Bonilla, T.D.; Yowell, C.A.; Fidock, D.A.; Dame, J.B. Effects on growth, hemoglobin metabolism and paralogous gene expression resulting from disruption of genes encoding the digestive vacuole plasmepsins of Plasmodium falciparum (2007), Int. J. Parasitol., 37, 317-327.
[DellAgli 2006] DellAgli, M.; Parapini, S.; Galli, G.; Vaiana, N.; Taramelli, D.; Sparatore, A.; Liu, P.; Dunn, B.M.; Bosisio, E.; Romeo, S. High antiplasmodial activity of novel plasmepsins I and II inhibitors (2006), J. Med. Chem., 49, 7440-7449.
[Bonilla 2007b] Bonilla, J.A.; Bonilla, T.D.; Yowell, C.A.; Fujioka, H.; Dame, J.B. Critical roles for the digestive vacuole plasmepsins of Plasmodium falciparum in vacuolar function (2007), Mol. Microbiol., 65, 64-75.
[Xiao 2007] Xiao, H.; Tanaka, T.; Ogawa, M.; Yada, R.Y. Expression and enzymatic characterization of the soluble recombinant plasmepsin I from Plasmodium falciparum (2007), Protein Eng. Des. Sel., 20, 625-633.
[Liu 2009] Liu, P.; Marzahn, M.; Robbins, A.; Gutierrez-de-Teran, H.; Rodriguez, D.; McClung, S.; Stevens, S.; Yowell, C.; Dame, J.; McKenna, R.; Dunn, B. Recombinant plasmepsin 1 from the human malaria parasite Plasmodium falciparum: Enzymatic characterization, active site inhibitor design, and structural analysis (2009), Biochemistry, 48, 4086-99.
[Moura 2009] Moura, P.A.; Dame, J.B.; Fidock, D.A. Role of Plasmodium falciparum digestive vacuole plasmepsins in the specificity and antimalarial mode of action of cysteine and aspartic protease inhibitors (2009), Antimicrob. Agents Chemother., 53, 4968-4978.
[Friedman 2009] Friedman, R.; Caflisch, A. Discovery of plasmepsin inhibitors by fragment-based docking and consensus scoring (2009), ChemMedChem, 4, 1317-1326.
[Bhaumik 2011] Bhaumik, P.; Horimoto, Y.; Xiao, H.; Miura, T.; Hidaka, K.; Kiso, Y.; Wlodawer, A.; Yada, R.Y.; Gustchina, A. Crystal structures of the free and inhibited forms of plasmepsin I (PMI) from Plasmodium falciparum (2011), J. Struct. Biol., 175, 73-84.
[Nerdy 2017] Nerdy, N. In silico docking roselle (Hibiscus sabdariffa L.) calyces flavonoids as antimalarial against plasmepsin 1 and plasmepsin 2 (2017), Asian J. Pharm. Clin. Res., 10., 183 .
[Chaudhary 2016] Chaudhary, K.K.; Raj, U; Varadwaj, P.K.; MishraNovel, N. Novel potent plasmepsin-I (PMI) inhibitors an in-silico approach (2016), Curr. Proteomics, 13, 196-205 .
[Mishra 2018] Mishra, V.; Rathore, I.; Arekar, A.; Sthanam, L.K.; Xiao, H.; Kiso, Y.; Sen, S.; Patankar, S.; Gustchina, A.; Hidaka, K.; Wlodawer, A.; Yada, R.Y.; Bhaumik, P. Deciphering the mechanism of potent peptidomimetic inhibitors targeting plasmepsins - biochemical and structural insights (2018), FEBS J., 285, 3077-3096 .
[Thillainayagam 2019] Thillainayagam, M.; Malathi, K.; Anbarasu, A.; Singh, H.; Bahadur, R.; Ramaiah, S. Insights on inhibition of Plasmodium falciparum plasmepsin I by novel epoxyazadiradione derivatives - Molecular docking and comparative molecular field analysis (2019), J. Biomol. Struct. Dyn., 37, 3168-3182 .
[Rasina 2016] Rasina, D.; Otikovs, M.; Leitans, J.; Recacha, R.; Borysov, O.V.; Kanepe-Lapsa, I.; Domraceva, I.; Pantelejevs, T.; Tars, K.; Blackman, M.J.; Jaudzems, K.; Jirgensons, A. Fragment-based discovery of 2-aminoquinazolin-4(3H)-ones as novel class nonpeptidomimetic inhibitors of the plasmepsins I, II, and IV (2016), J. Med. Chem., 59, 374-387 .
[McGillewie 2015] McGillewie, L.; Soliman, M.E. Flap flexibility amongst plasmepsins I, II, III, IV, and V Sequence, structural, and molecular dynamics analyses (2015), Proteins, 83, 1693-1705 .